Acrolein (part 20 of 29)
Homo sapiens, Comparative Toxicogenomics Database, MeSH D000171

- [Acrolein co-treated with methacrylaldehyde co-treated with alpha-pinene co-treated with Ozone] results in increased oxidation of PUF60 mRNA (PMID 32699268)
- [Air Pollutants results in increased abundance of [Acrolein co-treated with methacrylaldehyde co-treated with alpha-pinene co-treated with Ozone]] which results in increased oxidation of PUF60 mRNA (PMID 32699268)
- [Acrolein co-treated with methacrylaldehyde co-treated with alpha-pinene co-treated with Ozone] results in increased oxidation of PUS1 mRNA (PMID 32699268)
- [Air Pollutants results in increased abundance of [Acrolein co-treated with methacrylaldehyde co-treated with alpha-pinene co-treated with Ozone]] which results in increased oxidation of PUS1 mRNA (PMID 32699268)
- [Acrolein co-treated with methacrylaldehyde co-treated with alpha-pinene co-treated with Ozone] results in increased oxidation of PUS3 mRNA (PMID 32699268)
- [Air Pollutants results in increased abundance of [Acrolein co-treated with methacrylaldehyde co-treated with alpha-pinene co-treated with Ozone]] which results in increased oxidation of PUS3 mRNA (PMID 32699268)
- [Acrolein co-treated with methacrylaldehyde co-treated with alpha-pinene co-treated with Ozone] results in increased oxidation of PWWP3A mRNA (PMID 32699268)
- [Air Pollutants results in increased abundance of [Acrolein co-treated with methacrylaldehyde co-treated with alpha-pinene co-treated with Ozone]] which results in increased oxidation of PWWP3A mRNA (PMID 32699268)
- [Acrolein co-treated with methacrylaldehyde co-treated with alpha-pinene co-treated with Ozone] results in increased oxidation of PXN mRNA (PMID 32699268)
- [Air Pollutants results in increased abundance of [Acrolein co-treated with methacrylaldehyde co-treated with alpha-pinene co-treated with Ozone]] which results in increased oxidation of PXN mRNA (PMID 32699268)
- Acetylcysteine inhibits the reaction [Acrolein promotes the reaction [Lipopolysaccharides results in increased expression of PYCARD protein]] (PMID 36055550)
- Acetylcysteine inhibits the reaction [Acrolein results in increased expression of PYCARD protein] (PMID 36055550)
- Acrolein promotes the reaction [Lipopolysaccharides results in increased expression of PYCARD protein] (PMID 36055550)
- [Acrolein co-treated with methacrylaldehyde co-treated with alpha-pinene co-treated with Ozone] results in increased oxidation of PYCR2 mRNA (PMID 32699268)
- [Air Pollutants results in increased abundance of [Acrolein co-treated with methacrylaldehyde co-treated with alpha-pinene co-treated with Ozone]] which results in increased oxidation of PYCR2 mRNA (PMID 32699268)
- [Acrolein co-treated with methacrylaldehyde co-treated with alpha-pinene co-treated with Ozone] results in increased oxidation of PYGO2 mRNA (PMID 32699268)
- [Air Pollutants results in increased abundance of [Acrolein co-treated with methacrylaldehyde co-treated with alpha-pinene co-treated with Ozone]] which results in increased oxidation of PYGO2 mRNA (PMID 32699268)
- [Acrolein co-treated with methacrylaldehyde co-treated with alpha-pinene co-treated with Ozone] results in increased oxidation of PYROXD1 mRNA (PMID 32699268)
- [Air Pollutants results in increased abundance of [Acrolein co-treated with methacrylaldehyde co-treated with alpha-pinene co-treated with Ozone]] which results in increased oxidation of PYROXD1 mRNA (PMID 32699268)
- [Acrolein co-treated with methacrylaldehyde co-treated with alpha-pinene co-treated with Ozone] results in increased expression of and results in increased oxidation of QARS1 mRNA (PMID 32699268)
- [Air Pollutants results in increased abundance of [Acrolein co-treated with methacrylaldehyde co-treated with alpha-pinene co-treated with Ozone]] which results in increased expression of and results in increased oxidation of QARS1 mRNA (PMID 32699268)
- [Acrolein co-treated with methacrylaldehyde co-treated with alpha-pinene co-treated with Ozone] results in increased expression of R3HDM2 mRNA (PMID 32699268)
- [Air Pollutants results in increased abundance of [Acrolein co-treated with methacrylaldehyde co-treated with alpha-pinene co-treated with Ozone]] which results in increased expression of R3HDM2 mRNA (PMID 32699268)
- [Acrolein co-treated with methacrylaldehyde co-treated with alpha-pinene co-treated with Ozone] results in increased oxidation of RAB34 mRNA (PMID 32699268)
- [Acrolein co-treated with methacrylaldehyde co-treated with Ozone] results in increased oxidation of RAB34 mRNA (PMID 32845096)
- [Air Pollutants results in increased abundance of [Acrolein co-treated with methacrylaldehyde co-treated with alpha-pinene co-treated with Ozone]] which results in increased oxidation of RAB34 mRNA (PMID 32699268)
- [Acrolein co-treated with methacrylaldehyde co-treated with alpha-pinene co-treated with Ozone] affects the expression of RAB43 mRNA (PMID 32699268)
- [Air Pollutants results in increased abundance of [Acrolein co-treated with methacrylaldehyde co-treated with alpha-pinene co-treated with Ozone]] which affects the expression of RAB43 mRNA (PMID 32699268)
- [Acrolein co-treated with methacrylaldehyde co-treated with alpha-pinene co-treated with Ozone] results in increased oxidation of RAB5C mRNA (PMID 32699268)
- [Acrolein co-treated with methacrylaldehyde co-treated with Ozone] results in increased oxidation of RAB5C mRNA (PMID 32845096)
- [Air Pollutants results in increased abundance of [Acrolein co-treated with methacrylaldehyde co-treated with alpha-pinene co-treated with Ozone]] which results in increased oxidation of RAB5C mRNA (PMID 32699268)
- [Acrolein co-treated with methacrylaldehyde co-treated with alpha-pinene co-treated with Ozone] results in increased expression of RABEP2 mRNA (PMID 32699268)
- [Air Pollutants results in increased abundance of [Acrolein co-treated with methacrylaldehyde co-treated with alpha-pinene co-treated with Ozone]] which results in increased expression of RABEP2 mRNA (PMID 32699268)
- [Acrolein co-treated with methacrylaldehyde co-treated with alpha-pinene co-treated with Ozone] results in increased oxidation of RABGGTA mRNA (PMID 32699268)
- [Air Pollutants results in increased abundance of [Acrolein co-treated with methacrylaldehyde co-treated with alpha-pinene co-treated with Ozone]] which results in increased oxidation of RABGGTA mRNA (PMID 32699268)
- [Acrolein co-treated with methacrylaldehyde co-treated with alpha-pinene co-treated with Ozone] results in increased oxidation of RAC2 mRNA (PMID 32699268)
- [Air Pollutants results in increased abundance of [Acrolein co-treated with methacrylaldehyde co-treated with alpha-pinene co-treated with Ozone]] which results in increased oxidation of RAC2 mRNA (PMID 32699268)
- [Acrolein co-treated with methacrylaldehyde co-treated with alpha-pinene co-treated with Ozone] results in increased oxidation of RACGAP1 mRNA (PMID 32699268)
- [Air Pollutants results in increased abundance of [Acrolein co-treated with methacrylaldehyde co-treated with alpha-pinene co-treated with Ozone]] which results in increased oxidation of RACGAP1 mRNA (PMID 32699268)
- [Acrolein co-treated with methacrylaldehyde co-treated with alpha-pinene co-treated with Ozone] results in decreased expression of and results in increased oxidation of RAD17 mRNA (PMID 32699268)
- [Acrolein co-treated with methacrylaldehyde co-treated with Ozone] results in decreased expression of RAD17 mRNA (PMID 32845096)
- [Air Pollutants results in increased abundance of [Acrolein co-treated with methacrylaldehyde co-treated with alpha-pinene co-treated with Ozone]] which results in decreased expression of and results in increased oxidation of RAD17 mRNA (PMID 32699268)
- [Acrolein co-treated with methacrylaldehyde co-treated with alpha-pinene co-treated with Ozone] results in increased oxidation of RAD23A mRNA (PMID 32699268)
- [Acrolein co-treated with methacrylaldehyde co-treated with Ozone] results in increased oxidation of RAD23A mRNA (PMID 32845096)
- [Air Pollutants results in increased abundance of [Acrolein co-treated with methacrylaldehyde co-treated with alpha-pinene co-treated with Ozone]] which results in increased oxidation of RAD23A mRNA (PMID 32699268)
- [Acrolein co-treated with methacrylaldehyde co-treated with alpha-pinene co-treated with Ozone] results in decreased expression of and results in increased oxidation of RAD50 mRNA (PMID 32699268)
- [Air Pollutants results in increased abundance of [Acrolein co-treated with methacrylaldehyde co-treated with alpha-pinene co-treated with Ozone]] which results in decreased expression of and results in increased oxidation of RAD50 mRNA (PMID 32699268)
- [Acrolein co-treated with methacrylaldehyde co-treated with alpha-pinene co-treated with Ozone] results in increased oxidation of RAD54B mRNA (PMID 32699268)
- [Air Pollutants results in increased abundance of [Acrolein co-treated with methacrylaldehyde co-treated with alpha-pinene co-treated with Ozone]] which results in increased oxidation of RAD54B mRNA (PMID 32699268)
- [Acrolein co-treated with methacrylaldehyde co-treated with alpha-pinene co-treated with Ozone] results in increased expression of RALGDS mRNA (PMID 32699268)
- [Air Pollutants results in increased abundance of [Acrolein co-treated with methacrylaldehyde co-treated with alpha-pinene co-treated with Ozone]] which results in increased expression of RALGDS mRNA (PMID 32699268)
- [Acrolein co-treated with methacrylaldehyde co-treated with alpha-pinene co-treated with Ozone] results in increased oxidation of RANBP3 mRNA (PMID 32699268)
- [Air Pollutants results in increased abundance of [Acrolein co-treated with methacrylaldehyde co-treated with alpha-pinene co-treated with Ozone]] which results in increased oxidation of RANBP3 mRNA (PMID 32699268)
- [Acrolein co-treated with methacrylaldehyde co-treated with alpha-pinene co-treated with Ozone] results in increased oxidation of RAP1B mRNA (PMID 32699268)
- [Air Pollutants results in increased abundance of [Acrolein co-treated with methacrylaldehyde co-treated with alpha-pinene co-treated with Ozone]] which results in increased oxidation of RAP1B mRNA (PMID 32699268)
- [Acrolein co-treated with methacrylaldehyde co-treated with alpha-pinene co-treated with Ozone] results in decreased expression of and results in increased oxidation of RAP1GDS1 mRNA (PMID 32699268)
- [Air Pollutants results in increased abundance of [Acrolein co-treated with methacrylaldehyde co-treated with alpha-pinene co-treated with Ozone]] which results in decreased expression of and results in increased oxidation of RAP1GDS1 mRNA (PMID 32699268)
- [Acrolein co-treated with methacrylaldehyde co-treated with alpha-pinene co-treated with Ozone] results in increased oxidation of RAPGEF6 mRNA (PMID 32699268)
- [Air Pollutants results in increased abundance of [Acrolein co-treated with methacrylaldehyde co-treated with alpha-pinene co-treated with Ozone]] which results in increased oxidation of RAPGEF6 mRNA (PMID 32699268)
- [Acrolein co-treated with methacrylaldehyde co-treated with Ozone] results in increased expression of RAPGEFL1 mRNA (PMID 32845096)
- [Acrolein co-treated with methacrylaldehyde co-treated with Ozone] results in decreased expression of RARG mRNA (PMID 32845096)
- [Acrolein co-treated with methacrylaldehyde co-treated with alpha-pinene co-treated with Ozone] results in increased expression of RAVER2 mRNA (PMID 32699268)
- [Air Pollutants results in increased abundance of [Acrolein co-treated with methacrylaldehyde co-treated with alpha-pinene co-treated with Ozone]] which results in increased expression of RAVER2 mRNA (PMID 32699268)
- [Acrolein co-treated with methacrylaldehyde co-treated with alpha-pinene co-treated with Ozone] results in increased oxidation of RB1 mRNA (PMID 32699268)
- [Air Pollutants results in increased abundance of [Acrolein co-treated with methacrylaldehyde co-treated with alpha-pinene co-treated with Ozone]] which results in increased oxidation of RB1 mRNA (PMID 32699268)
- [Acrolein co-treated with methacrylaldehyde co-treated with alpha-pinene co-treated with Ozone] results in increased expression of RBFOX2 mRNA (PMID 32699268)
- [Air Pollutants results in increased abundance of [Acrolein co-treated with methacrylaldehyde co-treated with alpha-pinene co-treated with Ozone]] which results in increased expression of RBFOX2 mRNA (PMID 32699268)
- [Acrolein co-treated with methacrylaldehyde co-treated with Ozone] results in decreased expression of RBM10 mRNA (PMID 32845096)
- [Acrolein co-treated with methacrylaldehyde co-treated with alpha-pinene co-treated with Ozone] results in increased expression of RBM14 mRNA (PMID 32699268)
- [Acrolein co-treated with methacrylaldehyde co-treated with Ozone] results in increased expression of RBM14 mRNA (PMID 32845096)
- [Air Pollutants results in increased abundance of [Acrolein co-treated with methacrylaldehyde co-treated with alpha-pinene co-treated with Ozone]] which results in increased expression of RBM14 mRNA (PMID 32699268)
- [Acrolein co-treated with methacrylaldehyde co-treated with alpha-pinene co-treated with Ozone] results in increased oxidation of RBM15 mRNA (PMID 32699268)
- [Air Pollutants results in increased abundance of [Acrolein co-treated with methacrylaldehyde co-treated with alpha-pinene co-treated with Ozone]] which results in increased oxidation of RBM15 mRNA (PMID 32699268)
- [Acrolein co-treated with methacrylaldehyde co-treated with alpha-pinene co-treated with Ozone] results in increased oxidation of RBM22 mRNA (PMID 32699268)
- [Air Pollutants results in increased abundance of [Acrolein co-treated with methacrylaldehyde co-treated with alpha-pinene co-treated with Ozone]] which results in increased oxidation of RBM22 mRNA (PMID 32699268)
- [Acrolein co-treated with methacrylaldehyde co-treated with alpha-pinene co-treated with Ozone] results in increased oxidation of RBM39 mRNA (PMID 32699268)
- [Air Pollutants results in increased abundance of [Acrolein co-treated with methacrylaldehyde co-treated with alpha-pinene co-treated with Ozone]] which results in increased oxidation of RBM39 mRNA (PMID 32699268)
- [Acrolein co-treated with methacrylaldehyde co-treated with alpha-pinene co-treated with Ozone] results in increased oxidation of RBM42 mRNA (PMID 32699268)
- [Air Pollutants results in increased abundance of [Acrolein co-treated with methacrylaldehyde co-treated with alpha-pinene co-treated with Ozone]] which results in increased oxidation of RBM42 mRNA (PMID 32699268)
- [Acrolein co-treated with methacrylaldehyde co-treated with alpha-pinene co-treated with Ozone] results in increased oxidation of RBM47 mRNA (PMID 32699268)
- [Air Pollutants results in increased abundance of [Acrolein co-treated with methacrylaldehyde co-treated with alpha-pinene co-treated with Ozone]] which results in increased oxidation of RBM47 mRNA (PMID 32699268)
- [Acrolein co-treated with methacrylaldehyde co-treated with Ozone] results in increased oxidation of RBMX mRNA (PMID 32845096)
- [Acrolein co-treated with methacrylaldehyde co-treated with alpha-pinene co-treated with Ozone] results in increased oxidation of RCC1 mRNA (PMID 32699268)
- [Air Pollutants results in increased abundance of [Acrolein co-treated with methacrylaldehyde co-treated with alpha-pinene co-treated with Ozone]] which results in increased oxidation of RCC1 mRNA (PMID 32699268)
- [Acrolein co-treated with methacrylaldehyde co-treated with alpha-pinene co-treated with Ozone] results in increased oxidation of RCOR3 mRNA (PMID 32699268)
- [Air Pollutants results in increased abundance of [Acrolein co-treated with methacrylaldehyde co-treated with alpha-pinene co-treated with Ozone]] which results in increased oxidation of RCOR3 mRNA (PMID 32699268)
- [Acrolein co-treated with methacrylaldehyde co-treated with alpha-pinene co-treated with Ozone] results in increased expression of and results in increased oxidation of RDX mRNA (PMID 32699268)
- [Acrolein co-treated with methacrylaldehyde co-treated with Ozone] results in increased expression of RDX mRNA (PMID 32845096)
- [Air Pollutants results in increased abundance of [Acrolein co-treated with methacrylaldehyde co-treated with alpha-pinene co-treated with Ozone]] which results in increased expression of and results in increased oxidation of RDX mRNA (PMID 32699268)
- [Acrolein co-treated with methacrylaldehyde co-treated with alpha-pinene co-treated with Ozone] results in increased oxidation of REEP2 mRNA (PMID 32699268)
- [Air Pollutants results in increased abundance of [Acrolein co-treated with methacrylaldehyde co-treated with alpha-pinene co-treated with Ozone]] which results in increased oxidation of REEP2 mRNA (PMID 32699268)
- Acetylcysteine inhibits the reaction [Acrolein promotes the reaction [Lipopolysaccharides results in increased phosphorylation of RELA protein]] (PMID 36055550)
- Acetylcysteine inhibits the reaction [Acrolein results in increased phosphorylation of RELA protein] (PMID 36055550)
- Acetylcysteine inhibits the reaction [Lipopolysaccharides promotes the reaction [Acrolein results in increased phosphorylation of RELA protein]] (PMID 36055550)
- Acrolein promotes the reaction [Lipopolysaccharides results in increased phosphorylation of RELA protein] (PMID 36055550)
- Acrolein results in increased activity of and affects the localization of RELA protein (PMID 18951912)
- Lipopolysaccharides promotes the reaction [Acrolein results in increased phosphorylation of RELA protein] (PMID 36055550)
- Phenylbutyrates inhibits the reaction [Acrolein results in increased activity of and affects the localization of RELA protein] (PMID 18951912)
- ST2825 inhibits the reaction [Acrolein promotes the reaction [Lipopolysaccharides results in increased phosphorylation of RELA protein]] (PMID 36055550)
- ST2825 inhibits the reaction [Acrolein results in increased phosphorylation of RELA protein] (PMID 36055550)
- ST2825 inhibits the reaction [Lipopolysaccharides promotes the reaction [Acrolein results in increased phosphorylation of RELA protein]] (PMID 36055550)
- [Acrolein co-treated with methacrylaldehyde co-treated with alpha-pinene co-treated with Ozone] results in decreased expression of REPIN1 mRNA (PMID 32699268)
- [Air Pollutants results in increased abundance of [Acrolein co-treated with methacrylaldehyde co-treated with alpha-pinene co-treated with Ozone]] which results in decreased expression of REPIN1 mRNA (PMID 32699268)
- [Acrolein co-treated with methacrylaldehyde co-treated with alpha-pinene co-treated with Ozone] results in increased expression of RERE mRNA (PMID 32699268)
- [Acrolein co-treated with methacrylaldehyde co-treated with Ozone] results in increased expression of RERE mRNA (PMID 32845096)
- [Air Pollutants results in increased abundance of [Acrolein co-treated with methacrylaldehyde co-treated with alpha-pinene co-treated with Ozone]] which results in increased expression of RERE mRNA (PMID 32699268)
- [Acrolein co-treated with methacrylaldehyde co-treated with alpha-pinene co-treated with Ozone] results in increased oxidation of RETSAT mRNA (PMID 32699268)
- [Air Pollutants results in increased abundance of [Acrolein co-treated with methacrylaldehyde co-treated with alpha-pinene co-treated with Ozone]] which results in increased oxidation of RETSAT mRNA (PMID 32699268)
- [Acrolein co-treated with methacrylaldehyde co-treated with alpha-pinene co-treated with Ozone] results in increased expression of REXO2 mRNA (PMID 32699268)
- [Air Pollutants results in increased abundance of [Acrolein co-treated with methacrylaldehyde co-treated with alpha-pinene co-treated with Ozone]] which results in increased expression of REXO2 mRNA (PMID 32699268)
- [Acrolein co-treated with methacrylaldehyde co-treated with alpha-pinene co-treated with Ozone] results in increased oxidation of REXO4 mRNA (PMID 32699268)
- [Air Pollutants results in increased abundance of [Acrolein co-treated with methacrylaldehyde co-treated with alpha-pinene co-treated with Ozone]] which results in increased oxidation of REXO4 mRNA (PMID 32699268)
- [Acrolein co-treated with methacrylaldehyde co-treated with alpha-pinene co-treated with Ozone] results in increased expression of REXO5 mRNA (PMID 32699268)
- [Air Pollutants results in increased abundance of [Acrolein co-treated with methacrylaldehyde co-treated with alpha-pinene co-treated with Ozone]] which results in increased expression of REXO5 mRNA (PMID 32699268)
- [Acrolein co-treated with methacrylaldehyde co-treated with Ozone] results in increased expression of RFNG mRNA (PMID 32845096)
- [Acrolein co-treated with methacrylaldehyde co-treated with alpha-pinene co-treated with Ozone] results in increased expression of RGS12 mRNA (PMID 32699268)
- [Acrolein co-treated with methacrylaldehyde co-treated with Ozone] results in increased expression of RGS12 mRNA (PMID 32845096)
- [Air Pollutants results in increased abundance of [Acrolein co-treated with methacrylaldehyde co-treated with alpha-pinene co-treated with Ozone]] which results in increased expression of RGS12 mRNA (PMID 32699268)
- [Acrolein co-treated with methacrylaldehyde co-treated with alpha-pinene co-treated with Ozone] results in increased oxidation of RHBDD2 mRNA (PMID 32699268)
- [Air Pollutants results in increased abundance of [Acrolein co-treated with methacrylaldehyde co-treated with alpha-pinene co-treated with Ozone]] which results in increased oxidation of RHBDD2 mRNA (PMID 32699268)
- [Acrolein co-treated with methacrylaldehyde co-treated with alpha-pinene co-treated with Ozone] results in increased oxidation of RHOBTB1 mRNA (PMID 32699268)
- [Air Pollutants results in increased abundance of [Acrolein co-treated with methacrylaldehyde co-treated with alpha-pinene co-treated with Ozone]] which results in increased oxidation of RHOBTB1 mRNA (PMID 32699268)
- [Acrolein co-treated with methacrylaldehyde co-treated with alpha-pinene co-treated with Ozone] results in increased oxidation of RHOC mRNA (PMID 32699268)
- [Air Pollutants results in increased abundance of [Acrolein co-treated with methacrylaldehyde co-treated with alpha-pinene co-treated with Ozone]] which results in increased oxidation of RHOC mRNA (PMID 32699268)
- [Acrolein co-treated with methacrylaldehyde co-treated with alpha-pinene co-treated with Ozone] results in increased expression of RHOT2 mRNA (PMID 32699268)
- [Air Pollutants results in increased abundance of [Acrolein co-treated with methacrylaldehyde co-treated with alpha-pinene co-treated with Ozone]] which results in increased expression of RHOT2 mRNA (PMID 32699268)
- [Acrolein co-treated with methacrylaldehyde co-treated with alpha-pinene co-treated with Ozone] results in increased oxidation of RIC8B mRNA (PMID 32699268)
- [Air Pollutants results in increased abundance of [Acrolein co-treated with methacrylaldehyde co-treated with alpha-pinene co-treated with Ozone]] which results in increased oxidation of RIC8B mRNA (PMID 32699268)
- [Acrolein co-treated with methacrylaldehyde co-treated with alpha-pinene co-treated with Ozone] results in decreased expression of RIF1 mRNA (PMID 32699268)
- [Acrolein co-treated with methacrylaldehyde co-treated with Ozone] results in increased oxidation of RIF1 mRNA (PMID 32845096)
- [Air Pollutants results in increased abundance of [Acrolein co-treated with methacrylaldehyde co-treated with alpha-pinene co-treated with Ozone]] which results in decreased expression of RIF1 mRNA (PMID 32699268)
- [Acrolein co-treated with methacrylaldehyde co-treated with alpha-pinene co-treated with Ozone] results in increased expression of RIMKLB mRNA (PMID 32699268)
- [Air Pollutants results in increased abundance of [Acrolein co-treated with methacrylaldehyde co-treated with alpha-pinene co-treated with Ozone]] which results in increased expression of RIMKLB mRNA (PMID 32699268)
- [Acrolein co-treated with methacrylaldehyde co-treated with alpha-pinene co-treated with Ozone] results in increased oxidation of RIOK1 mRNA (PMID 32699268)
- [Air Pollutants results in increased abundance of [Acrolein co-treated with methacrylaldehyde co-treated with alpha-pinene co-treated with Ozone]] which results in increased oxidation of RIOK1 mRNA (PMID 32699268)
- [Acrolein co-treated with methacrylaldehyde co-treated with Ozone] results in decreased expression of RMND5B mRNA (PMID 32845096)
- [Acrolein co-treated with methacrylaldehyde co-treated with alpha-pinene co-treated with Ozone] results in increased expression of RMP64 mRNA (PMID 32699268)
- [Air Pollutants results in increased abundance of [Acrolein co-treated with methacrylaldehyde co-treated with alpha-pinene co-treated with Ozone]] which results in increased expression of RMP64 mRNA (PMID 32699268)
- [Acrolein co-treated with methacrylaldehyde co-treated with alpha-pinene co-treated with Ozone] affects the expression of RNASEH2B mRNA (PMID 32699268)
- [Air Pollutants results in increased abundance of [Acrolein co-treated with methacrylaldehyde co-treated with alpha-pinene co-treated with Ozone]] which affects the expression of RNASEH2B mRNA (PMID 32699268)
- [Acrolein co-treated with methacrylaldehyde co-treated with alpha-pinene co-treated with Ozone] results in increased expression of RNASEH2C mRNA (PMID 32699268)
- [Air Pollutants results in increased abundance of [Acrolein co-treated with methacrylaldehyde co-treated with alpha-pinene co-treated with Ozone]] which results in increased expression of RNASEH2C mRNA (PMID 32699268)
- [Acrolein co-treated with methacrylaldehyde co-treated with alpha-pinene co-treated with Ozone] results in increased oxidation of RNASEL mRNA (PMID 32699268)
- [Air Pollutants results in increased abundance of [Acrolein co-treated with methacrylaldehyde co-treated with alpha-pinene co-treated with Ozone]] which results in increased oxidation of RNASEL mRNA (PMID 32699268)
- [Acrolein co-treated with methacrylaldehyde co-treated with alpha-pinene co-treated with Ozone] results in increased oxidation of RNF10 mRNA (PMID 32699268)
- [Air Pollutants results in increased abundance of [Acrolein co-treated with methacrylaldehyde co-treated with alpha-pinene co-treated with Ozone]] which results in increased oxidation of RNF10 mRNA (PMID 32699268)
- [Acrolein co-treated with methacrylaldehyde co-treated with alpha-pinene co-treated with Ozone] results in decreased expression of RNF103 mRNA (PMID 32699268)
- [Air Pollutants results in increased abundance of [Acrolein co-treated with methacrylaldehyde co-treated with alpha-pinene co-treated with Ozone]] which results in decreased expression of RNF103 mRNA (PMID 32699268)
- [Acrolein co-treated with methacrylaldehyde co-treated with Ozone] results in increased oxidation of RNF11 mRNA (PMID 32845096)
- [Acrolein co-treated with methacrylaldehyde co-treated with alpha-pinene co-treated with Ozone] results in increased oxidation of RNF123 mRNA (PMID 32699268)
- [Air Pollutants results in increased abundance of [Acrolein co-treated with methacrylaldehyde co-treated with alpha-pinene co-treated with Ozone]] which results in increased oxidation of RNF123 mRNA (PMID 32699268)
- [Acrolein co-treated with methacrylaldehyde co-treated with alpha-pinene co-treated with Ozone] results in increased expression of RNF13 mRNA (PMID 32699268)
- [Air Pollutants results in increased abundance of [Acrolein co-treated with methacrylaldehyde co-treated with alpha-pinene co-treated with Ozone]] which results in increased expression of RNF13 mRNA (PMID 32699268)
- [Acrolein co-treated with methacrylaldehyde co-treated with Ozone] results in decreased expression of RNF167 mRNA (PMID 32845096)
- [Acrolein co-treated with methacrylaldehyde co-treated with alpha-pinene co-treated with Ozone] results in increased oxidation of RNF31 mRNA (PMID 32699268)
- [Air Pollutants results in increased abundance of [Acrolein co-treated with methacrylaldehyde co-treated with alpha-pinene co-treated with Ozone]] which results in increased oxidation of RNF31 mRNA (PMID 32699268)
- [Acrolein co-treated with methacrylaldehyde co-treated with alpha-pinene co-treated with Ozone] results in increased expression of RNF4 mRNA (PMID 32699268)
- [Acrolein co-treated with methacrylaldehyde co-treated with Ozone] results in increased expression of RNF4 mRNA (PMID 32845096)
- [Air Pollutants results in increased abundance of [Acrolein co-treated with methacrylaldehyde co-treated with alpha-pinene co-treated with Ozone]] which results in increased expression of RNF4 mRNA (PMID 32699268)
- [Acrolein co-treated with methacrylaldehyde co-treated with alpha-pinene co-treated with Ozone] results in decreased expression of RNMT mRNA (PMID 32699268)
- [Air Pollutants results in increased abundance of [Acrolein co-treated with methacrylaldehyde co-treated with alpha-pinene co-treated with Ozone]] which results in decreased expression of RNMT mRNA (PMID 32699268)
- [Acrolein co-treated with methacrylaldehyde co-treated with alpha-pinene co-treated with Ozone] results in increased oxidation of RNPEP mRNA (PMID 32699268)
- [Air Pollutants results in increased abundance of [Acrolein co-treated with methacrylaldehyde co-treated with alpha-pinene co-treated with Ozone]] which results in increased oxidation of RNPEP mRNA (PMID 32699268)
- [Acrolein co-treated with methacrylaldehyde co-treated with alpha-pinene co-treated with Ozone] results in decreased expression of RO60 mRNA (PMID 32699268)
